(R,S)-2,3-butanediol (cpd23187) in ModelSEED biochemistry

formula C4H10O2, charge 0, mass 90.0; SMILES C[C@H](O)[C@@H](C)O; InChIKey OWBTYPJTUOEWEK-ZXZARUISSA-N

Synonyms: (R,S)-2,3-butylene glycol; (R,S)-butane-2,3-diol; meso-2,3-butanediol; meso-2,3-butylene glycol; meso-butanediol; meso-2,3-Butanediol

KEGG C20657; MetaCyc CPD-12004

Consumed in:
- NAD + (R,S)-2,3-butanediol <=> NADH + H+ + ACTN (rxn21328, EC 1.1.1.4)
- NAD + (R,S)-2,3-butanediol <=> NADH + H+ + (R)-Acetoin (rxn21329, EC 1.1.1.4)